IKK-NF-kappaB cascade ( CD4 T cell receptor signaling )

Organism: Homo sapiens
Source: INOH (Pathway Commons 12) MI0019232; GO: canonical NF-kappaB signal transduction (GO:0007249)

References, PMID: 17098202, 11973130, 15219998

Steps in order:

(1) Phosphorylation reaction
IkB → IkB_pS {phosphorylated}
Location: cytosol
Enzyme or catalyst: IKK complex {form 3} [plasma membrane (extrinsic to internal side of plasma membrane)], I-kappaB phosphorylation
Where:
  IkB: any of NFKBIA, NFKBIB, NFKBIE
  IkB_pS: any of NFKBIA, NFKBIB, NFKBIE
  IKK complex {form 3} = complex of IKK-gamma/NEMO_Ub {ubiquitinated at 399}, IKK-alpha, IKK-beta_p {phosphorylated at 181, phosphorylated at 177}
  IKK-gamma/NEMO_Ub: any of IKBKG
  IKK-alpha: any of CHUK
  IKK-beta_p: any of IKBKB
References, PMID: 17098202, 11973130, 15219998
Follows, from another pathway: IKK activation signaling (through PKC theta and CARMA1:BCL10:MALT1) ( CD4 T cell receptor signaling )
Followed by: step 2

(2) Ubiquitination
IkB_pS {phosphorylated} → IkB_pS_ub {ubiquitinated, phosphorylated}
Location: cytosol
Where:
  IkB_pS_ub: any of NFKBIA, NFKBIB, NFKBIE
References, PMID: 17098202, 15219998, 11973130
Followed by: step 3

(3) Proteasome degradation
IkB:NFkB {form 1} → NFkB {form 2}
Location: cytosol
Enzyme or catalyst: 26S proteasome
Where:
  IkB:NFkB {form 1} = complex of IkB_pS_ub {ubiquitinated, phosphorylated}, NFkB {form 2}
  NFkB {form 2} = complex of RelA, p50
  RelA: any of RELA
  p50: any of NFKB1
References, PMID: 15219998, 17098202, 11973130
Followed by: step 4

(4) Translocation
NFkB {form 2} [cytosol] → NFkB {form 2} [nucleus]
References, PMID: 17098202, 15219998, 11973130

Participating genes (8): CHUK, IKBKB, IKBKG, NFKB1, NFKBIA, NFKBIB, NFKBIE, RELA